EC 2.5.1.94: adenosyl-chloride synthase

Other names: 5'-chloro-5'-deoxyadenosine synthase; chlorinase
Class: Transferases (EC 2.-.-.-) > Transferring alkyl or aryl groups, other than methyl groups (EC 2.5.-.-) > Transferring alkyl or aryl groups, other than methyl groups (EC 2.5.1.-)
Reaction catalysed:
- chloride + S-adenosyl-L-methionine = 5'-chloro-5'-deoxyadenosine + L-methionine
Rhea reactions: chloride + S-adenosyl-L-methionine = 5'-chloro-5'-deoxyadenosine + L-methionine (RHEA:28110)
Comments:
- This enzyme, isolated from the marine bacterium Salinispora tropica, catalyzes an early step in the pathway leading to biosynthesis of the proteosome inhibitor salinosporamide A.
- The enzyme is very similar to EC 2.5.1.63 but does not accept fluoride.

Swiss-Prot proteins (3 in 3 organisms):
- Nocardia brasiliensis (strain ATCC 700358 / HUJEG-1): flA2 (W8JNL4)
- Salinispora tropica (strain ATCC BAA-916 / DSM 44818 / JCM 13857 / NBRC 105044 / CNB-440): salL (A4X3Q0)
- Streptomyces sp: flA1 (W0W999)
